# protein phosphatase 1 regulatory subunit 1A
KEGG ortholog K08050
Symbol: PPP1R1A

Pathways
  Adrenergic signaling in cardiomyocytes (map04261)
  Long-term potentiation (map04720)

Functional classification
  KEGG Orthology (KO) > Brite Hierarchies > Protein families: metabolism > Protein phosphatases and associated proteins
  Protein phosphatases and associated proteins > Protein serine/threonine phosphatases > Phosphoprotein phosphatases (PPPs) > Protein phosphatase-1 > PP1-interacting proteins (PIPs)

Genes in model organisms
  Homo sapiens (human): PPP1R1A
  Mus musculus (house mouse): Ppp1r1a
  Rattus norvegicus (rat): Ppp1r1a

Cross-references
  GO: 0004864

References
  Aggen JB et al. Regulation of protein phosphatase-1. Chem Biol 7:R13-23 (2000) doi:10.1016/S1074-5521(00)00069-7
  Endo S et al. Multiple structural elements define the specificity of recombinant human inhibitor-1 as a protein phosphatase-1 inhibitor. Biochemistry 35:5220-8 (1996) PMID:8611507
